atrinositol
Cavia, Comparative Toxicogenomics Database, MeSH C059368

Effects on cell and tissue processes:
- atrinositol inhibits the reaction [Adenosine Triphosphate results in increased vasoconstriction], in Basilar Artery (PMID 1436655)
- atrinositol inhibits the reaction [NPY protein results in increased vasoconstriction], in Basilar Artery (PMID 1436655)
